Pathway figure: ER Ca2+ in synaptic plasticity
Paper: Endoplasmic Reticulum Ca2+ Handling in Excitable Cells in Health and Disease. Grace E. Stutzmann, et al. Pharmacol Rev. 2011 Sep;63(3):700-727. PMC3141879, F3
Possible Homo sapiens genes, matched automatically to the figure's text: PRKCA, PLCB4, PLCB3, PRKCE, KRIT1, PLCE1, PLCB2, PRKCB, PRKCD, PLCG1, PLCG2, ATP2A2, PLCD1, PLCB1, PRKCZ, PLCD3, PRKCI, PRKD3, UBXN11, PRKCQ, PRKCG, PRKCH, PLCZ1, ATP2A3, PLCD4, ATP2A1

Caption: The role of ER Ca2+ in synaptic plasticity. A, the ER can extend into both the pre- and postsynaptic compartments of a synapse. In presynaptic terminals, ER Ca2+ release can trigger spontaneous neurotransmitter release and can also integrate with voltage-gated Ca2+ entry elicited from action potential invasion to facilitate vesicle release and the repopulation of the ready-releasable pool of vesicles. NMDAR-mediated Ca2+ signals are amplified postsynaptically by RyR in dendritic spines and contribute to homosynaptic plasticity. At extrasynaptic sites, glutamate spillover triggers metabotropic glutamate (mGlu) receptor-mediated generation of IP3 and activates a Ca2+response outside of the synaptic contact point. Subsequent activation of IP3Rs supports regenerative Ca2+ waves, which may be involved in heterosynaptic plasticity and gene expression. [Modified from Bardo S, Cavazzini MG, and Emptage N (2006) The role of endoplasmic reticulum Ca2+ store in the plasticity of central neurons. Trends Pharmacol Sci 27:78–84.). B, the Ca2+ generated by both plasma membrane Ca2+-permeable channels (e.g., NMDAR) and ER Ca2+ channels can subsequently trigger multiple Ca2+-dependent cascades that encode long-term plasticity. In the case of LTP, Ca2+ in dendritic spines locally activates effectors, including calmodulin, which in turn activates several kinase pathways such as adenylyl cyclase, CamKII, and PKC. These then trigger longer term cascades, such as the cAMP/phosphorylated cAMP response element-binding protein (pCREB) pathway, which results in protein translation and long-term structural and functional alterations to the neuron that support learning and memory encoding. AMPAR, α-amino-3-hydroxy-5-methyl-4-isoxazolepropionic acid receptor.
